Drug: Flurithromycin (INN)
KEGG drug D07242

Properties:
- Formula: C37H66FNO13
- Exact mass: 751.4518
- Mol weight: 751.92

Efficacy:
- Antibacterial, Protein biosynthesis inhibitor

Targets:
- 50S ribosomal subunit

Pathways of the targets:
- Ribosome (ko03010)

Class:
- Antibacterial
- DG01551  Macrolide antibiotic
- DG01874  14-membered ring macrolide antibiotic

Classification:
- Anatomical Therapeutic Chemical (ATC) classification > J ANTIINFECTIVES FOR SYSTEMIC USE > J01 ANTIBACTERIALS FOR SYSTEMIC USE > J01F MACROLIDES, LINCOSAMIDES AND STREPTOGRAMINS > J01FA Macrolides > J01FA14 Flurithromycin
- Drug groups > Antibacterial > DG01551  Macrolide antibiotic > DG01874  14-membered ring macrolide antibiotic
- Antimicrobials > Antibacterials > Protein biosynthesis inhibitor > Macrolide

Comment:
- ATC code: J01FA14

Cross-references:
- CAS: 82664-20-8
- PubChem: 51091580
- LigandBox: D07242
- NIKKAJI: J23.282C
